# Heterotrimeric G protein complex (GNAI1, GNB2, GNG2)

Organism: Homo sapiens
Source: CORUM
Cell line: Sf9 cells
Purification: coimmunoprecipitation
Reference: PMID 25733868

Subunits (3):
- GNAI1 (G protein subunit alpha i1): Guanine nucleotide-binding protein G(i) subunit alpha-1
- GNG2 (G protein subunit gamma 2): Guanine nucleotide-binding protein G(I)/G(S)/G(O) subunit gamma-2
- GNB2 (G protein subunit beta 2): Guanine nucleotide-binding protein G(I)/G(S)/G(T) subunit beta-2

Synonyms: GNAI1-GNB2-GNG2 complex; G protein alpha-beta-gamma trimer; G-protein alphai1-beta2-gamma2 complex
Functions: heterotrimeric G-protein complex; signal transduction; regulation of G protein-coupled receptor signaling pathway
